Relations of Homo sapiens SKOR1 in Comparative Toxicogenomics Database, through Pathway Commons
Pathway Commons computed the links between genes from records about chemicals. Many just mean that two genes share a chemical or a treatment in the cited papers.

SKOR1 has its state changed by SLC10A1 [PMID 27129696, 32209977].
SKOR1 is affected by 2-palmitoylglycerol [PMID 37199045]; CGP 52608 [PMID 28238834]; arsenite(3-) [PMID 23974009]; bisphenol A [PMID 31601247]; cadmium atom [PMID 35301059]; fluorescein 5-isothiocyanate; fulvestrant [PMID 31601247]; propanal [PMID 26079696]; triclosan [PMID 30510588]; valproic acid [PMID 29154799].
SKOR1 is in a complex with RORA.